Target: ST6GALNAC4
Organism: Homo sapiens
Identifier: Q9H4F1
Protein name: Alpha-N-acetyl-neuraminyl-2,3-beta-galactosyl-1,3-N-acetyl-galactosaminide alpha-2,6-sialyltransferase

Regulation collected from pathway and interaction resources:
1. MZF1 (Myeloid zinc finger 1) induces transcription of ST6GALNAC4 [ExTRI, NTNU.Curated; PMID 15528990]

Intercellular roles and location: intracellular, transmembrane, transmembrane predicted